# Beta-galactoside alpha-2,6-sialyltransferase 2 (gene ST6GAL2, UniProt A5D7T4, BMDBP00790)

Organism: Bos taurus
Type: enzyme
EC: 2.4.3.1
General function: Involved in beta-galactoside alpha-2,6-sialyltransferas
Specific function: Transfers sialic acid from the donor of substrate CMP-sialic acid to galactose containing acceptor substrates. Has alpha-2,6-sialyltransferase activity toward oligosaccharides that have the Gal-beta-1,4-GlcNAc sequence at the non-reducing end of their carbohydrate groups, but it has weak or no activities toward glycoproteins and glycolipids.

## Associated metabolites
Cytidine monophosphate N-acetylneuraminic acid; N-Acetyllactosamine